EC 3.1.4.4: phospholipase D (BRENDA) (part 5 of 23)

Natural substrates and products (continued):
- phospholipid + H2O -> phosphatidic acid + alcohol (phosphoric ester hydrolysis); further papers [Rumenapp 1997, Ella 1995, Salvador 1998, Ogino 1999, Shimbo 1993, Shimbo 1990, Novotna 1999]

Substrates and products:
- G188 and D191 are the key amino acids involved in recognition of phospholipids. A426 and L438 enhance transphosphatidylation activities regardless of the substrate form; Streptomyces septatus, Streptomyces septatus TH-2 [Uesugi 2007]
- PLD also performs transphosphatidylation using 1-butanol as phosphatidyl acceptor; Bos taurus [Peltz 2009]
- PLD also performs transphosphatidylation using 1-butanol as phosphatidyl acceptor leading to formation of phosphatidylbutan-1-ol; Mus musculus, Homo sapiens [Liu 2008]
- PLD also performs transphosphatidylation using ethanol as phosphatidyl acceptor; Homo sapiens, Rattus norvegicus [El Azreq 2010, Brandenburg 2008]
- PLD also shows transphosphatidylation activity with 1-butanol resulting in formation of phosphatidylbutanol; Homo sapiens [Wright 2008]
- PLD assay on whole haematopoietic cells; Mus musculus [Hamdi 2008]
- PLD assay on whole hematopoietic cells; Homo sapiens [Hamdi 2008]
- PLD is also active in a transphosphatidylation assay with substrate 1-butanol resulting in production of phosphatidylbutanol; Cricetulus griseus [Taves 2008]
- PLD performs two different reactions: a hydrolytic reaction and a transphosphatidylation reaction, the latter with a primary alcohol, both pathway share a common intermediate, mechanism, overview; Streptomyces cinnamoneus, Streptomyces antibioticus, Streptomyces halstedii, Streptomyces septatus, Streptomyces sp. [Uesugi 2009]
- PLD performs two different reactions: a hydrolytic reaction and a transphosphatidylation reaction, the latter with a primary alcohol. Development of an transphosphatidylation assay method with a combination of unnatural phosphatidyl acceptor and tandem electrospray ionization mass spectrometry for tracing phospholipase D activity, overview; Actinomadura sp. [Oda 2009]
- PLDSt cannot catalyze transphosphatidylation of glycerol, L-serine, myo-inositol and ethanolamine, the Streptomyces tendae PLD possesses only hydrolytic activity; Streptomyces tendae [Mander 2009]
- PLDepsilon is active under a broad range of reaction conditions; Arabidopsis thaliana [Hong 2009b]
- PldA is capable of using methanol, ethanol, and butanol to produce transphosphatidylation products; Pseudomonas aeruginosa [Spencer 2015]
- analysis of structure of PLD-treated subtrate egg yolk in an oil-in-water emulsion using circular dichroism and scanning electron microscopy, overview; Streptomyces chromofuscus [Buxmann 2010b]
- application of the dispersed phantom scatterer technique, which allows qualitatively and quantitatively evaluation of substrate recognition by inactivated PLD-PMF mutants, dissociation constants between different PLD mutants and LPC/C12E5-coated phantom nanoparticles, C12E5 is a commercial surfactant, n-pentaethylene glycol monododecyl ether, method evaluation, overview; Streptomyces sp. PMF [Morasso 2009]
- does not catalyze transphosphatidylation reaction with primary short-chain alcohols; Saccharomyces cerevisiae [Tang 2002]
- during PLD stimulation of phosphatidylcholine hydrolysis, primary alcohols can replace water in the transphosphatidylation reaction forming phosphatidylbutanol instead of phosphatidic acid; Homo sapiens [Donaldson 2009]
- effects of biochemical properties of the substrates on phospholipase D activity; Streptoverticillium reticulum [Uhm 2005]
- enhanced binding of isozyme PLDbeta1 to actin is mediated by amino acid residues Asn323 and Thr382; Nicotiana tabacum [Pleskot 2010]
- enzyme displays high transphosphatidylation activity and no hydrolysis activity. In the PLD-catalyzed synthesis process (12 h), both the transphosphatidylation conversion rate and selectivity of phosphatidylserine and docosahexaenoic acid-phosphatidylserine are about 100%; Acinetobacter radioresistens, Acinetobacter radioresistens a2 [Mao 2017]
- enzyme exhibits a ratio of hydrolytic activity to transphosphatidylation of 2.5; Shewanella sp. [Tsuruta 2007]
- enzyme shows a strong preference for ethanolamine over choline substrates. Very poor substrate: N-hexanoyl-D-erythrosphingosylphosphorylcholine; Sicarius terrosus [Lajoie 2015]
- except for PLD2c, all PLD1 and PLD2 isozymes contain the catalytic core regions comprised of highly conserved domain I-IV. In domains II and IV, the enzymes contain two HxKxxxxD sequences designated HKD motifs, which are essential for enzymatic catalysis; Mus musculus, Homo sapiens, Rattus norvegicus [Kanaho 2009]
- in presence of glycerol, the rate of hydrolysis of phosphatiylcholine and the rate of phosphytidylglycerol formation are almost identical; Streptomyces sp., Streptomyces sp. CS-57 [Simkhada 2007]
- in presence of primary alcohols, such as 1-butanol or ethanol, PLD also has a unique ability to transfer phosphatidyl group to a primary alcohol to form phosphatidylalcohol at the expense of phosphatidic acid; Arabidopsis thaliana [Hong 2009a]
- in the presence of n-butanol, PLD specifically catalyses the formation of phosphatidyl-butanol by transferring the phosphatidyl group of its substrate to n-butanol instead of water. Water and n-butanol compete as substrates for PLD; Sorghum bicolor [Monreal 2010]
- isoenzyme PLD-A does not catalyze head group exchange and is inactive towards phosphatidylethanolamine; Papaver somniferum [Oblozinsky 2005]
- isoenzyme PLD-B is inactive towards phosphatidylethanolamine. Pld-B shows high transphosphorylation potential in the conversion of phosphatidylcholine into phosphatidylglycerol and phosphatidylethanolamine. The enzyme also catalyzes the transesterification of octadecylphosphocholine into octadecylphosphoglycerol or octadecylphosphoethanolamine; Papaver somniferum [Oblozinsky 2005]
- isozyme PLDalpha3 hydrolyzes multiple substrates with distinguishable preferences; Arabidopsis thaliana [Hong 2008c]
- no substrate: N-palmitoylethanolamine phosphate, phosphatidylcholine, phosphatidylserine, phosphatidylinositol; Rattus norvegicus [Wang 2006]
- no substrate: phosphatidylethanolamine; Tetrahymena pyriformis [Wang 2001a]
- phosphatidylcholines with short-chain fatty acids are better substrates than phosphatidylcholines with long fatty acid chains. Lysophosphatidylcholine is not accepted as substrate; Brassica juncea var. juncea [Khatoon 2015]
- phospholipid acyl composition in wild type and enzyme-suppressed mutants; Arabidopsis thaliana [Zien 2001]
- spectrophotometric determination of phosphatidic acid via iron(III) complexation in presence of salicylate for simply assaying phospholipase D activity, method evaluation and optimization, overview; Brassica oleracea [Dippe 2009b]
- structural requirements of substrates, general molecular aspects; Streptomyces sp. [Bossi 2001]
- the catalytic activity of PLD is not required for PLD-mediated CKII inhibition, possible inhibition mechanism, overview; Mus musculus [Yoon 2009]
- the enzyme also performs transphosphatidylation transferring phosphatidic acid to a primary alcohol; Homo sapiens [Koch 2009]
- the enzyme displays transphosphatidylation activity, and phosphatidylserine can be synthesized with L-serine and soybean lecithin as substrates; Streptomyces mobaraensis [Zhou 2018]
- the enzyme does not hydrolyze glycosylinositol phosphoceramide; Brassica oleracea [Tanaka 2013]
- the enzyme hydrolyzes glycosylinositol phosphoceramide specifically, but not glycerophospholipids, phosphatidylcholine, phosphatidylethanolamine, phosphatidylinositol, or sphingomyelin, MALDI-TOF mass spectrometry product identification, overview; Arabidopsis thaliana, Brassica oleracea, Capsella bursa-pastoris [Tanaka 2013]
- the enzyme prefers mixed micelle substrates to liposomal substrates. The rate-limiting steps of hydrolysis of mixed micelle 1-palmitoyl-2-oleoyl-sn-glycero-3-phosphocholine and emulsified lysophosphatidylcholine are the bulk step and the surface step, respectively; Streptomyces sp. NA684 [Matsumoto 2015]
- transphosphatidylation reaction is typically carried out in a bi-phase system consisting of a water-immiscible organic solvent (e.g., diethylether, ethylacetate) containing phospholipids and an aqueous solution of enzyme and acceptor compounds (e.g., ethanolamine, glycerol, serine); Actinomadura sp., Homo sapiens, Saccharomyces cerevisiae, Saccharomyces cerevisiae ATCC 204508, Actinomadura sp. 362 [Damnjanovic 2013]
- transphosphatidylation reaction is typically carried out in a bi-phase system consisting of a water-immiscible organic solvent (e.g., diethylether, ethylacetate) containing phospholipids and an aqueous solution of enzyme and acceptor compounds (e.g., ethanolamine, glycerol, serine). Transphosphatidylation with L- and D-serine gives phosphatidyl-L- and D-serine, respectively. Synthesis of phosphatidylinositol by bacterial enzyme is unsuccessful is likely the low affinity of the enzyme toward myo-inositol, a bulky molecule causing steric hindrances in the active site; Streptomyces cinnamoneus, Streptomyces chromofuscus, Streptomyces antibioticus [Damnjanovic 2013]
- transphosphatidylation reaction is typically carried out in a bi-phase system consisting of a water-immiscible organic solvent (e.g., diethylether, ethylacetate) containing phospholipids and an aqueous solution of enzyme and acceptor compounds (e.g., ethanolamine, glycerol, serine). Transphosphatidylation with L-serine gives phosphatidyl-L-serine, no activity with D-serine; Brassica oleracea [Damnjanovic 2013]
- usage of a microaqueous water-immiscible organic solvent in the bioconversion of L-serine and Glycine max phosphatidylcholine solves the problem of water production and increased hydrolysis rates compared to transphosphatidylation. Using butyl acetate in a biphasic system, the transphosphatidylation rate is 86-88%, while the hydrolysis rate is 0-1%, method evaluation, overview; Streptomyces racemochromogenes [Chen 2013]
- use of monlayers of pure dipalmitoylphosphatidylcholine, equimolar mixtures of dipalmitoylphosphatidylcholineand n-hexadecanol and of dipalmitoylphosphatidylcholine and dipalmitoylglycerol as model substrate systems. Activity of enzyme exhibits different dependencies on surface pressure and is correlated to the phase state of the monlayers. Self-regulating mechanism for the concentration of the second messenger phosphatidic acid within biological membranes; Streptomyces chromofuscus [Wagner 2007]
- (2R)-3-{[(2-aminoethoxy)(hydroxy)phosphoryl]oxy}-2-({12-[(7-nitro-2,1,3-benzoxadiazol-4-yl)amino]dodecanoyl}oxy)propyl tetradecanoate + H2O -> ethanolamine + (2R)-2-({12-[(7-nitro-2,1,3-benzoxadiazol-4-yl)amino]dodecanoyl}oxy)-3-(phosphonooxy)propyl tetradecanoate; Oryza sativa [Yamaguchi 2009]
- (7R)-4-hydroxy-N,N,N-trimethyl-7-({12-[(7-nitro-2,1,3-benzoxadiazol-4-yl)amino]dodecanoyl}oxy)-10-oxo-3,5,9-trioxa-4-phosphatricosan-1-aminium 4-oxide + H2O -> choline + (2R)-2-({12-[(7-nitro-2,1,3-benzoxadiazol-4-yl)amino]dodecanoyl}oxy)-3-(phosphonooxy)propyl tetradecanoate; Oryza sativa [Yamaguchi 2009]
- 1,2-dibutyl-sn-glycero-3-phosphocholine + H2O -> choline + ?; Streptomyces chromofuscus [Yang 2003]
- 1,2-dihexanoyl-sn-glycero-3-phosphocholine + H2O -> 1,2-dihexanoyl-sn-glycero-3-phosphatidate + choline; Brassica oleracea [Kuppe 2008]
- 1,2-dioleoyl-sn-glycero-3-phosphocholine + glycerol -> 1,2-dioleoyl-sn-glycero-3-phospho-3'-sn-glycerol + 1,2-dioleoyl-sn-glycero-3-phospho-1'-sn-glycerol + choline (little effect of temperature on stereoselectivity; product: the proportion of 1,2-dioleoyl-sn-glycero-3-phospho-3'-sn-glycerol (R,R-configuration) to 1,2-dioleoyl-sn-glycero-3-phospho-1'-sn-glycerol (R,S configuration) is 65-69:31-35 in the temperature range 60°C to 10°C); Streptomyces halstedii subsp. scabies, Streptomyces halstedii subsp. scabies K6 [Sato 2004]
- 1,2-dioleoyl-sn-glycero-3-phosphocholine + glycerol -> 1,2-dioleoyl-sn-glycero-3-phospho-3'-sn-glycerol + 1,2-dioleoyl-sn-glycero-3-phospho-1'-sn-glycerol + choline (no effect of temperature on stereoselectivity; product: almost equimolar mixture of 1,2-dioleoyl-sn-glycero-3-phospho-3'-sn-glycerol (R,R-configuration) and 1,2-dioleoyl-sn-glycero-3-phospho-1'-sn-glycerol in the range from 0°C to 40°C); Brassica oleracea [Sato 2004]
- 1,2-dioleoyl-sn-glycero-3-phosphocholine + glycerol -> 1,2-dioleoyl-sn-glycero-3-phospho-3'-sn-glycerol + 1,2-dioleoyl-sn-glycero-3-phospho-1'-sn-glycerol + choline (stereoselectivity of the enzyme towards the two primary hydroxyl groups of prochiral glycerol is significantly influenced by reaction temperature; product: the proportion of 1,2-dioleoyl-sn-glycero-3-phospho-3'-sn-glycerol (R,R-configuration) to 1,2-dioleoyl-sn-glycero-3-phospho-1'-sn-glycerol (R,S configuration) is 50:50 at 50-60°C and 70:30 at 0°C); Actinomadura sp., Streptomyces septatus, Streptomyces septatus TH-2 [Sato 2004]
- 1,2-dioleoyl-sn-glycerophosphocholine + 2-[bis(2-hydroxyethyl)amino]-2-(hydroxymethyl)-1,3-propanediol -> choline + 1,2-dioleoyl-sn-glycerophospho-2-[bis(2-hydroxyethyl)imino]-2-(hydroxymethyl)-1,3-propanediol (with BisTris as acceptor alcohol two regioisomeric forms of phosphatidyl-BisTris are obtained, product yield: 19.6% (regioisomer I), 3,1% (regioisomer II), purity of product: 98% (regioisomer I), 97% (regioisomer I)); Streptomyces sp. [Dippe 2008]
- 1,2-dioleoyl-sn-glycerophosphocholine + diethanolamine -> choline + 1,2-dioleoyl-sn-glycerophospho-diethanolamine (product yield: 44.1%, purity of product: 97.0%); Brassica oleracea [Dippe 2008]
- 1,2-dioleoyl-sn-glycerophosphocholine + diethanolamine -> choline + 1,2-dioleoyl-sn-glycerophospho-diethanolamine (product yield: 47.2%, purity of product: 81.5%); Streptomyces sp. [Dippe 2008]
- 1,2-dioleoyl-sn-glycerophosphocholine + H2O -> choline + 1,2-dioleoyl-sn-glycero-3-phosphatidic acid; Streptomyces sp. [Dippe 2008]
- 1,2-dioleoyl-sn-glycerophosphocholine + serinol -> choline + 1,2-dioleoyl-sn-glycerophospho-serinol (product yield: 39.5%, purity of product: 99.8%); Brassica oleracea [Dippe 2008]
- 1,2-dioleoyl-sn-glycerophosphocholine + serinol -> choline + 1,2-dioleoyl-sn-glycerophospho-serinol (product yield: 45.8%, purity of product: 68%); Streptomyces sp. [Dippe 2008]
- 1,2-dioleoyl-sn-glycerophosphocholine + triethanolamine -> choline + 1,2-dioleoyl-sn-glycerophospho-triethanolamine (product yield: 22.6%, purity of product: 99.5%); Brassica oleracea [Dippe 2008]
- 1,2-dioleoyl-sn-glycerophosphocholine + triethanolamine -> choline + 1,2-dioleoyl-sn-glycerophospho-triethanolamine (product yield: 33.7%, purity of product: 65.4%); Streptomyces sp. [Dippe 2008]
- 1,2-dioleoyl-sn-glycerophosphocholine + tris(hydroxymethyl)-aminomethane -> choline + 1,2-dioleoyl-sn-glycerophospho-tris(hydroxymethyl)-aminomethane (product yield: 31.6%, purity of product: 95%); Streptomyces sp. [Dippe 2008]
- 1,2-dioleoylphosphatidylcholine + inositol -> 1,2-dioleoylphosphatidylinositol + choline; Streptomyces antibioticus [Damnjanovic 2016]
- 1-hexadecanoyl-2-[N-(7-nitrobenz-2-oxa-1,3-diazol-4-yl)aminohexanoyl]-sn-glycero-3-phosphocholine + H2O -> ? (fluorescent substrate); Silybum marianum [Madrid 2010]
- 1-myristoyl-2-hydroxy-sn-glycero-3-phosphoethanolamine + H2O -> [(4R)-2-hydroxy-2-oxido-1,3,2-dioxaphospholan-4-yl]methyl tetradecanoate + ethanolamine; Sicarius terrosus [Lajoie 2015]
- 1-O-(6-(p-methyl red)-amino-hexanoyl)-2-O-(12-(p-methyl red)-amino-dodecanoyl)-sn-glyceryl-N-(3-(5-BODIPY-pentanoyl)-amino-propyl)-N,Ndimethyl-phosphatidylethanolamine + H2O -> ? (fluorogenic analogue of phosphatidylcholine, direct substrate for real-time measurement of enzyme activity); Saccharomyces cerevisiae, Arachis hypogaea, Streptomyces sp., Brassica oleracea [Rose 2006]
- 1-O-alkyl-2-lyso-phosphatidylcholine + H2O -> choline + 1-O-alkyl-2-lyso-phosphatidate; Homo sapiens [El Azreq 2010]
- 1-O-octadecyl-sn-glycero-3-phosphocholine + H2O -> 1-O-octadecyl-sn-glycero-3-phosphatidate + choline; Rattus norvegicus [Kuan 2005]
- 1-oleoyl-2-stearoylphosphatidylethanolamine + H2O -> ethanolamine + 1-oleoyl-2-stearoyl-sn-glycero-3-phosphatidic acid; Pseudomonas aeruginosa [Spencer 2015]
- 1-palmitoyl-2-oleoyl-sn-glycero-3-phosphocholine + H2O -> 1-palmitoyl-2-oleoyl-sn-glycero-3-phosphate + choline (the enzyme hydrolyzes 98.4% of mixed micelle 1-palmitoyl-2-oleoyl-sn-glycero-3-phosphocholine in 1 h); Streptomyces sp. NA684 [Matsumoto 2015]
- 1-palmitoyl-2-oleoyl-sn-glycero-3-phosphocholine + H2O -> 1-palmitoyl-2-oleoyl-sn-glycero-3-phosphatidate + choline; Arabidopsis thaliana [Rahier 2016]
- 1-palmitoyl-2-oleoyl-sn-glycero-3-phosphocholine + H2O -> 1-palmitoyl-2-oleoyl-sn-glycero-3-phosphatidic acid + choline; Streptomyces racemochromogenes [Chen 2013]
- 1-palmitoyl-2-oleoyl-sn-glycero-3-phosphocholine + H2O -> 1-palmitoyl-2-oleoyl-sn-glycero-3-phosphatidic acid + choline (product: phosphatidic acid is negatively charged); Streptomyces sp., Streptomyces sp. AA586 [Ichikawa 2004]
- 2 1,2-dioleoyl-sn-glycerophosphocholine + diethanolamine -> 2 choline + bis(1,2-dioleoyl-sn-glycerophospho)-diethanolamine; Streptomyces sp. [Dippe 2008]
- 2 1,2-dioleoyl-sn-glycerophosphocholine + serinol -> 2 choline + bis(1,2-dioleoyl-sn-glycerophospho)-serinol; Streptomyces sp. [Dippe 2008]
- 2 1,2-dioleoyl-sn-glycerophosphocholine + triethanolamine -> 2 choline + bis(1,2-dioleoyl-sn-glycerophospho)-triethanolamine; Streptomyces sp. [Dippe 2008]
- 2 1,2-dioleoyl-sn-glycerophosphocholine + tris(hydroxymethyl)-aminomethane -> 2 choline + bis(1,2-dioleoyl-sn-glycerophospho)-tris(hydroxymethyl)-aminomethane; Streptomyces sp. [Dippe 2008]
- 2-(13'-hydroperoxy-octadecadienoyl)-1-palmitoylglycero-phosphocholine + N,N,N-triethyl-N-2-hydroxyethylammonium bromide -> ? (a synthetic phosphatidyl acceptor and substrate in transphosphatidylation reaction); Actinomadura sp. [Oda 2009]
- 2-(13'-hydroxy-octadecadienoyl)-1-palmitoylglycero-phosphocholine + N,N,N-triethyl-N-2-hydroxyethylammonium bromide -> ? (a synthetic phosphatidyl acceptor and substrate in transphosphatidylation reaction); Actinomadura sp. [Oda 2009]
- 2-(13'-oxo-octadecadienoyl)-1-palmitoylglycero-phosphocholine + N,N,N-triethyl-N-2-hydroxyethylammonium bromide -> ? (a synthetic phosphatidyl acceptor and substrate in transphosphatidylation reaction); Actinomadura sp. [Oda 2009]
- 2-decanoyl-1-(O-[(11-(4,4-difluoro-5,7-dimethyl)-4-bora-3a,4a-diaza-s-indacene-3-propionyl)amino]-undecyl)-phosphatidylcholine + H2O -> 2-decanoyl-1-(O-[(11-(4,4-difluoro-5,7-dimethyl)-4-bora-3a,4a-diaza-s-indacene-3-propionyl)amino]-undecyl)-phosphatidic acid + choline (BODIPY-fluorophor-phosphatidylcholine as substrate); Saccharomyces cerevisiae [Ella 1995]
- bis(4-nitrophenyl)phosphate + H2O -> 4-nitrophenol + phosphate; Salmonella enterica subsp. enterica serovar Typhimurium [Zhao 1997]
- bis(p-nitrophenyl)phosphate + H2O -> ?; Streptomyces chromofuscus [El Kirat 2002]
- cardiolipin + H2O -> sn-glycero-1-phosphate + diacylglycerophosphate; Streptomyces hachijoensis, Haemophilus parainfluenzae [Okawa 1974, Astrachan 1973]
- choline plasmalogen + H2O -> ? (substrate of EC 3.1.4.3); Streptomyces sp. NA684 [Matsumoto 2015]
- dibutyroylphosphatidylcholine + H2O -> dibutyroylglycerophosphate + choline; Streptomyces chromofuscus [Yang 2004]
- diheptanoylphosphatidylcholine + H2O -> diheptanoylglycerophosphate + choline; Streptomyces chromofuscus [Yang 2004]
- dihexanoylphosphatidylcholine + H2O -> dihexanoylglycerophosphate + choline; Brassica oleracea [Yang 1969, Allgyer 1979]
- dioleoyl-phosphatidylcholine + cyclohexane-1,2,3-triol -> choline + dioleoyl-phosphatidylcyclohexane-2,3-diol (in the cases of 1,2-diols, triols, and myo-inositol mutant W187F/Y191R generates the corresponding transphosphatidylated products more efficiently than wild-type); Streptomyces antibioticus [Masayama 2008]
- dioleoyl-phosphatidylcholine + cyclohexane-1,2,5-triol -> choline + dioleoyl-phosphatidylcyclohexane-2,5-diol (in the cases of 1,2-diols, triols, and myo-inositol mutant W187F/Y191R generates the corresponding transphosphatidylated products more efficiently than wild-type); Streptomyces antibioticus [Masayama 2008]
- dioleoyl-phosphatidylcholine + cyclohexane-1,2-diol -> choline + dioleoyl-phosphatidylcyclohexane-2-ol (in the cases of 1,2-diols, triols, and myo-inositol mutant W187F/Y191R generates the corresponding transphosphatidylated products more efficiently than wild-type); Streptomyces antibioticus [Masayama 2008]
- dioleoyl-phosphatidylcholine + cyclohexane-1,3-diol -> choline + dioleoyl-phosphatidylcyclohexane-3-ol (in the cases of 1,2-diols, triols, and myo-inositol mutant W187F/Y191R generates the corresponding transphosphatidylated products more efficiently than wild-type); Streptomyces antibioticus [Masayama 2008]
- dioleoyl-phosphatidylcholine + cyclohexane-1,4-diol -> choline + dioleoyl-phosphatidylcyclohexane-4-ol; Streptomyces antibioticus [Masayama 2008]
- dioleoyl-phosphatidylcholine + cyclohexanol -> choline + dioleoyl-phosphatidylcyclohexane (in the cases of cyclohexanol and of cyclohexane-1,4-diol, the wild-type enzyme generates the corresponding transphosphatidylated products more efficiently than the mutant W187F/Y191R); Streptomyces antibioticus [Masayama 2008]
- dioleoyl-phosphatidylcholine + H2O -> choline + dioleoyl-phosphatidate; Streptomyces antibioticus [Masayama 2008]
- dioleoyl-phosphatidylcholine + myo-inositol -> ? (in the cases of 1,2-diols, triols, and myo-inositol mutant W187F/Y191R generates the corresponding transphosphatidylated products more efficiently than wild-type); Streptomyces antibioticus [Masayama 2008]
- dioleoyl-phosphatidylcholine + myo-inositol -> phosphatidylinositol + choline (product: the 187H/191Y/385R mutant generates 1-phosphatidylinositol more than 3-phosphatidylinositol, whereas 187T/191Y/385R generates 1-phosphatidylinositol less than 3-phosphatidylinositol); Streptomyces antibioticus [Masayama 2009]
- dioleoyl-phosphatidylcholine + myo-inositol -> phosphatidylinositol + choline (product: the FRY mutant generates 1(3)-phosphatidylinositol and 4(6)-phosphatidylinositol, but not 2-phosphatidylinositol and 5-phosphatidylinositol); Streptomyces antibioticus [Masayama 2008]
- dioleoylphosphatidylcholine + H2O -> choline + 1,2-dioleoyl-sn-glycero-3-phosphatidic acid; Pseudomonas aeruginosa [Spencer 2015]

References:
[Yang 1969] Yang, S.F. Phospholipase D from savoy cabbage (1969), Methods Enzymol., 14, 208-210.
[Allgyer 1979] Allgyer, T.T.; Wells, M.A. Phospholipase D from savoy cabbage: purification and preliminary kinetic characterization (1979), Biochemistry, 18, 5348-5353.
[Okawa 1974] Okawa, Y.; Yamaguchi, T. Studies on phospholipases from Streptomyces (1974), J. Biochem., 78, 363-372.
[Astrachan 1973] Astrachan, L. The bond hydrolyzed by cardiolipin-specific phospholipase D (1973), Biochim. Biophys. Acta, 296, 79-88.
[Rumenapp 1997] Rumenapp, U.; Schmidt, M.; Wahn, F.; Tapp, E.; Grannass, A.; Jakobs, K.H. Characteristics of protein-kinase-C- and ADP-ribosylation-factor-stimulated phospholipase D activities in human embryonic kidney cells (1997), Eur. J. Biochem., 248, 407-414.
[Ella 1995] Ella, K.M.; Dolan, J.W.; Meier, K.E. Characterization of a regulated form of phospholipase D in the yeast Saccharomyces cerevisiae (1995), Biochem. J., 307, 799-805.
[Zhao 1997] Zhao, Y.; Stuckey, J.A.; Lohse, D.L.; Dixon, J.E. Expression, characterization, and crystallization of a member of the novel phospholipase D family of phosphodiesterases (1997), Protein Sci., 6, 2655-2658.
[Salvador 1998] Salvador, G.A.; Giusto, N.M. Characterization of phospholipase D activity in bovine photoreceptor membranes (1998), Lipids, 33, 853-860.
[Ogino 1999] Ogino, C.; Negi, Y.; Matsumiya, T.; Nakaoka, K.; Kondo, A.; Kuroda, S.; Tokuyama, S.; Kikkawa, U.; Yamane, T.; Fukuda, H. Purification, characterization, and sequence determination of phospholipase D secreted by Streptoverticillium cinnamoneum (1999), J. Biochem., 125, 263-269.
[Shimbo 1993] Shimbo, K.; Iwasaki,Y.; Yamane, T.; Ina,K. Purification and properties of phospholipase D from Streptomyces antibioticus (1993), Biosci. Biotechnol. Biochem., 57, 1946-1948.
[Shimbo 1990] Shimbo, K.; Yano, H.; Miyamoto, Y. Purification and properties of phospholipase D from Streptomyces lydicus (1990), Agric. Biol. Chem., 54, 1189-1193.
[Novotna 1999] Novotna, Z.; Kas, J.; Daussant, J.; Sajdok, J.; Valentova, O. Purification and characterisation of rape seed phospholipase D (1999), Plant Physiol. Biochem., 37, 531-537.
[Zien 2001] Zien, C.A.; Wang, C.; Wang, X.; Welti, R. In vivo substrates and the contribution of the common phospholipase D, PLDa, to wound-induced metabolism of lipids in Arabidopsis (2001), Biochim. Biophys. Acta, 1530, 236-248.
[Tang 2002] Tang, X.; Waksman, M.; Ely, Y.; Liscovitch, M. Characterization and regulation of yeast Ca2+-dependent phosphatidylethanolamine-phospholipase D activity (2002), Eur. J. Biochem., 269, 3821-3830.
[El Kirat 2002] El Kirat, K.; Besson, F.; Prigent, A.F.; Chauvet, J.P.; Roux, B. Role of calcium and membrane organization on phospholipase D localization and activity. Competition between a soluble and an insoluble substrate (2002), J. Biol. Chem., 277, 21231-21236.
[Wang 2001a] Wang, S.; Banno, Y.; Nakashima, S.; Nozawa, Y. Enzymatic characterization of phospholipase D of protozoan Tetrahymena cells (2001), J. Eukaryot. Microbiol., 48, 194-201.
[Bossi 2001] Bossi, L.; D'Arrigo, P.; Pedrocchi-Fantoni, G.; Mele, A.; Servi, S.; Leiros, I. The substrate requirements of phospholipase D (2001), J. Mol. Catal. B, 11, 433-438.
[Ichikawa 2004] Ichikawa, S.; Walde, P. Phospholipase D-mediated aggregation, fusion, and precipitation of phospholipid vesicles (2004), Langmuir, 20, 941-949.
[Yang 2003] Yang, H.; Roberts, M.F. Phosphohydrolase and transphosphatidylation reactions of two Streptomyces phospholipase D enzymes: Covalent versus noncovalent catalysis (2003), Protein Sci., 12, 2087-2098.
[Kuan 2005] Kuan, Y.H.; Lin, R.H.; Tsao, L.T.; Chen, Y.L.; Tzeng, C.C.; Wang, J.P. Inhibition of phospholipase D activation by CYL-26z in formyl peptide-stimulated neutrophils involves the blockade of RhoA activation (2005), Biochem. Pharmacol., 70, 901-910.
[Yang 2004] Yang, H.; Roberts, M.F. Expression and characterization of a heterodimer of Streptomyces chromofuscus phospholipase D (2004), Biochim. Biophys. Acta, 1703, 43-51.
[Oblozinsky 2005] Oblozinsky, M.; Ulbrich-Hofmann, R.; Bezakova, L. Head group specificity of phospholipase D isoenzymes from poppy seedlings (Papaver somniferum L.) (2005), Biotechnol. Lett., 27, 181-185.
[Uhm 2005] Uhm, T.B.; Li, T.; Bao, J.; Chung, G.; Ryu, D.D.Y. Analysis of phospholipase D gene from Streptoverticillium reticulum and the effect of biochemical properties of substrates on phospholipase D activity (2005), Enzyme Microb. Technol., 37, 641-647.
[Sato 2004] Sato, R.; Itabashi, Y.; Suzuki, A.; Hatanaka, T.; Kuksis, A. Effect of temperature on the stereoselectivity of phospholipase D toward glycerol in the transphosphatidylation of phosphatidylcholine to phosphatidylglycerol (2004), Lipids, 39, 1019-1023.
[Simkhada 2007] Simkhada, J.R.; Cho, S.S.; Lee, H.J.; Yoo, J.C. Purification and biochemical properties of phospholipase D (PLD57) produced by Streptomyces sp. CS-57 (2007), Arch. Pharm. Res., 30, 1302-1308.
[Wagner 2007] Wagner, K.; Brezesinski, G. Phospholipase D activity is regulated by product segregation and the structure formation of phosphatidic acid within model membranes (2007), Biophys. J., 93, 2373-2383.
[Tsuruta 2007] Tsuruta, H.; Hayashi, R.; Ohkawa, H.; Ohkatsu, N.; Morimoto, M.; Nishimoto, K.; Santou, S.; Aizono, Y. Characterisitics and gene cloning of phospholipase D of the psychrophile, Shewanella sp. (2007), Biosci. Biotechnol. Biochem., 71, 2534-2542.
[Wang 2006] Wang, J.; Okamoto, Y.; Morishita, J.; Tsuboi, K.; Miyatake, A.; Ueda, N. Functional analysis of the purified anandamide-generating phospholipase D as a member of the metallo-beta-lactamase family (2006), J. Biol. Chem., 281, 12325-12335.
[Rose 2006] Rose, T.M.; Prestwich, G.D. Synthesis and evaluation of fluorogenic substrates for phospholipase D and phospholipase C (2006), Org. Lett., 8, 2575-2578.
[Uesugi 2007] Uesugi, Y.; Arima, J.; Iwabuchi, M.; Hatanaka, T. C-terminal loop of Streptomyces phospholipase D has multiple functional roles (2007), Protein Sci., 16, 197-207.
[Dippe 2008] Dippe, M.; Mrestani-Klaus, C.; Schierhorn, A.; Ulbrich-Hofmann, R. Phospholipase D-catalyzed synthesis of new phospholipids with polar head groups (2008), Chem. Phys. Lipids, 152, 71-77.
[Kuppe 2008] Kuppe, K.; Kerth, A.; Blume, A.; Ulbrich-Hofmann, R. Calcium-induced membrane microdomains trigger plant phospholipase D activity (2008), ChemBioChem, 9, 2853-2859.
[Masayama 2008] Masayama, A.; Takahashi, T.; Tsukada, K.; Nishikawa, S.; Takahashi, R.; Adachi, M.; Koga, K.; Suzuki, A.; Yamane, T.; Nakano, H.; Iwasaki, Y. Streptomyces phospholipase D mutants with altered substrate specificity capable of phosphatidylinositol synthesis (2008), ChemBioChem, 9, 974-981.
[Masayama 2009] Masayama, A.; Tsukada, K.; Ikeda, C.; Nakano, H.; Iwasaki, Y. Isolation of phospholipase D mutants having phosphatidylinositol-synthesizing activity with positional specificity on myo-inositol (2009), ChemBioChem, 10, 559-564.
[Monreal 2010] Monreal, J.A.; Lopez-Baena, F.J.; Vidal, J.; Echevarria, C.; Garcia-Maurino, S. Involvement of phospholipase D and phosphatidic acid in the light-dependent up-regulation of sorghum leaf phosphoenolpyruvate carboxylase-kinase (2010), J. Exp. Bot., 61, 2819-2827.
[Liu 2008] Liu, Y.; Fanburg, B.L. Phospholipase D signaling in serotonin-induced mitogenesis of pulmonary artery smooth muscle cells (2008), Am. J. Physiol. Lung Cell Mol. Physiol., 295, L471-L478.
[Dippe 2009b] Dippe, M.; Ulbrich-Hofmann, R. Spectrophotometric determination of phosphatidic acid via iron(III) complexation for assaying phospholipase D activity (2009), Anal. Biochem., 392, 169-173.
[Taves 2008] Taves, J.; Rastedt, D.; Canine, J.; Mork, D.; Wallert, M.A.; Provost, J.J. Sodium hydrogen exchanger and phospholipase D are required for alpha1-adrenergic receptor stimulation of metalloproteinase-9 and cellular invasion in CCL39 fibroblasts (2008), Arch. Biochem. Biophys., 477, 60-66.
[Mander 2009] Mander, P.; Simkhada, J.R.; Cho, S.S.; Park, S.J.; Choi, H.S.; Lee, H.C.; Sohng, J.K.; Yoo, J.C. A novel Ca2+-dependent phospholipase D from Streptomyces tendae, possessing only hydrolytic activity (2009), Arch. Pharm. Res., 32, 1461-1467.
[Wright 2008] Wright, M.H.; Farquhar, M.J.; Aletrari, M.O.; Ladds, G.; Hodgkin, M.N. Identification of caspase 3 motifs and critical aspartate residues in human phospholipase D1beta and phospholipase D2alpha (2008), Biochem. Biophys. Res. Commun., 369, 478-484.
[Hamdi 2008] Hamdi, S.M.; Cariven, C.; Coronas, S.; Malet, N.; Chap, H.; Perret, B.; Salles, J.P.; Record, M. Potential role of phospholipase D2 in increasing interleukin-2 production by T-lymphocytes through activation of mitogen-activated protein kinases ERK1/ERK2 (2008), Biochim. Biophys. Acta, 1781, 263-269.
[Donaldson 2009] Donaldson, J.G. Phospholipase D in endocytosis and endosomal recycling pathways (2009), Biochim. Biophys. Acta, 1791, 845-849.
[Kanaho 2009] Kanaho, Y.; Funakoshi, Y.; Hasegawa, H. Phospholipase D signalling and its involvement in neurite outgrowth (2009), Biochim. Biophys. Acta, 1791, 898-904.
[Uesugi 2009] Uesugi, Y.; Hatanaka, T. Phospholipase D mechanism using Streptomyces PLD (2009), Biochim. Biophys. Acta, 1791, 962-969.
[Oda 2009] Oda, K.; Imura, M.; Ueda, Y.; Hosokawa, M.; Kobayashi, M.; Matsubara, J.; Sato, M.; Kumura, N.; Izumi, M.; Nakajima, S.; Sugio, T.; Baba, N. A combination of unnatural phosphatidyl acceptor and tandem electrospray ionization mass spectrometry for tracing phospholipase D activity (2009), Biosci. Biotechnol. Biochem., 73, 1233-1237.
[Morasso 2009] Morasso, C.; Bellini, T.; Monti, D.; Bassi, M.; Prosperi, D.; Riva, S. Dispersed phantom scatterer technique reveals subtle differences in substrate recognition by phospholipase D inactive mutants (2009), ChemBioChem, 10, 639-644.
[Buxmann 2010b] Buxmann, W.; Bindrich, U.; Strijowski, U.; Heinz, V.; Knorr, D.; Franke, K. Influencing emulsifying properties of egg yolk by enzymatic modification with phospholipase D. Part 2: structural changes of egg yolk due to incubation (2010), Colloids Surf. B Biointerfaces, 76, 192-198.
[Peltz 2009] Peltz, A.; Sherwani, S.I.; Kotha, S.R.; Mazerik, J.N.; O'Connor Butler, E.S.; Kuppusamy, M.L.; Hagele, T.; Magalang, U.J.; Kuppusamy, P.; Marsh, C.B.; Parinandi, N.L. Calcium and calmodulin regulate mercury-induced phospholipase D activation in vascular endothelial cells (2009), Int. J. Toxicol., 28, 190-206.
[Madrid 2010] Madrid, E.; Corchete, P. Silymarin secretion and its elicitation by methyl jasmonate in cell cultures of Silybum marianum is mediated by phospholipase D-phosphatidic acid (2010), J. Exp. Bot., 61, 747-754.
[El Azreq 2010] El Azreq, M.A.; Garceau, V.; Harbour, D.; Pivot-Pajot, C.; Bourgoin, S.G. Cytohesin-1 regulates the Arf6-phospholipase D signaling axis in human neutrophils: impact on superoxide anion production and secretion (2010), J. Immunol., 184, 637-649.
[Koch 2009] Koch, T.; Seifert, A.; Wu, D.F.; Rankovic, M.; Kraus, J.; Boerner, C.; Brandenburg, L.O.; Schroeder, H.; Hoellt, V. mu-opioid receptor-stimulated synthesis of reactive oxygen species is mediated via phospholipase D2 (2009), J. Neurochem., 110, 1288-1296.
[Yoon 2009] Yoon, S.H.; Min, d.o..S.; Bae, Y.S. Over-expression of phospholipase D isozymes down-regulates protein kinase CKII activity via proteasome-dependent CKIIbeta degradation in NIH3T3 cells (2009), Mol. Cells, 27, 299-305.
[Brandenburg 2008] Brandenburg, L.O.; Konrad, M.; Wruck, C.; Koch, T.; Pufe, T.; Lucius, R. Involvement of formyl-peptide-receptor-like-1 and phospholipase D in the internalization and signal transduction of amyloid beta 1-42 in glial cells (2008), Neuroscience, 156, 266-276.
[Hong 2009a] Hong, Y.; Zhang, W.; Wang, X. Phospholipase D and phosphatidic acid signalling in plant response to drought and salinity (2009), Plant Cell Environ., 33, 627-635.
[Hong 2009b] Hong, Y.; Devaiah, S.P.; Bahn, S.C.; Thamasandra, B.N.; Li, M.; Welti, R.; Wang, X. Phospholipase D epsilon and phosphatidic acid enhance Arabidopsis nitrogen signaling and growth (2009), Plant J., 58, 376-387.
[Pleskot 2010] Pleskot, R.; Potocky, M.; Pejchar, P.; Linek, J.; Bezvoda, R.; Martinec, J.; Valentova, O.; Novotna, Z.; Zarsky, V. Mutual regulation of plant phospholipase D and the actin cytoskeleton (2010), Plant J., 62, 494-507.
[Yamaguchi 2009] Yamaguchi, T.; Kuroda, M.; Yamakawa, H.; Ashizawa, T.; Hirayae, K.; Kurimoto, L.; Shinya, T.; Shibuya, N. Suppression of a phospholipase D gene, OsPLDbeta1, activates defense responses and increases disease resistance in rice (2009), Plant Physiol., 150, 308-319.
[Hong 2008c] Hong, Y.; Pan, X.; Welti, R.; Wang, X. The effect of phospholipase Dalpha3 on Arabidopsis response to hyperosmotic stress and glucose (2008), Plant Signal. Behav., 3, 1099-1100.
[Chen 2013] Chen, S.; Xu, L.; Li, Y.; Hao, N.; Yan, M. Bioconversion of phosphatidylserine by phospholipase D from Streptomyces racemochromogenes in a microaqueous water-immiscible organic solvent (2013), Biosci. Biotechnol. Biochem., 77, 1939-1941.
[Tanaka 2013] Tanaka, T.; Kida, T.; Imai, H.; Morishige, J.; Yamashita, R.; Matsuoka, H.; Uozumi, S.; Satouchi, K.; Nagano, M.; Tokumura, A. Identification of a sphingolipid-specific phospholipase D activity associated with the generation of phytoceramide-1-phosphate in cabbage leaves (2013), FEBS J., 280, 3797-3809.
[Damnjanovic 2013] Damnjanovic, J.; Iwasaki, Y. Phospholipase D as a catalyst: application in phospholipid synthesis, molecular structure and protein engineering (2013), J. Biosci. Bioeng., 116, 271-280.
[Spencer 2015] Spencer, C.; Brown, H.A. Biochemical characterization of a Pseudomonas aeruginosa phospholipase D (2015), Biochemistry, 54, 1208-1218 .
[Zhou 2018] Zhou, W.B.; Gong, J.S.; Hou, H.J.; Li, H.; Lu, Z.M.; Xu, H.Y.; Xu, Z.H.; Shi, J.S. Mining of a phospholipase D and its application in enzymatic preparation of phosphatidylserine (2018), Bioengineered, 9, 80-89 .
[Rahier 2016] Rahier, R.; Noiriel, A.; Abousalham, A. Functional characterization of the N-terminal C2 domain from Arabidopsis thaliana phospholipase Dalpha and Dbeta (2016), BioMed Res. Int., 2016, 2721719 .
[Damnjanovic 2016] Damnjanovic, J.; Kuroiwa, C.; Tanaka, H.; Ishida, K.; Nakano, H.; Iwasaki, Y. Directing positional specificity in enzymatic synthesis of bioactive 1-phosphatidylinositol by protein engineering of a phospholipase D (2016), Biotechnol. Bioeng., 113, 62-71 .
[Lajoie 2015] Lajoie, D.M.; Roberts, S.A.; Zobel-Thropp, P.A.; Delahaye, J.L.; Bandarian, V.; Binford, G.J.; Cordes, M.H. Variable Substrate preference among phospholipase D toxins from sicariid spiders (2015), J. Biol. Chem., 290, 10994-11007 .
[Matsumoto 2015] Matsumoto, Y.; Sugimori, D. Substrate recognition mechanism of Streptomyces phospholipase D and enzymatic measurement of plasmalogen (2015), J. Biosci. Bioeng., 120, 372-379 .
[Mao 2017] Mao, X.; Liu, Q.; Qiu, Y.; Fan, X.; Han, Q.; Liu, Y.; Zhang, L.; Xue, C. Identification of a novel phospholipase D with high transphosphatidylation activity and its application in synthesis of phosphatidylserine and DHA-phosphatidylserine (2017), J. Biotechnol., 249, 51-58 .
[Khatoon 2015] Khatoon, H.; Mansfeld, J.; Schierhorn, A.; Ulbrich-Hofmann, R. Purification, sequencing and characterization of phospholipase D from Indian mustard seeds (2015), Phytochemistry, 117, 65-75 .